PLP-D-cycloserine ketimine (cpd47982) in ModelSEED biochemistry

formula C11H11N3O7P, charge -3, mass 329.205; SMILES Cc1ncc(COP(=O)([O-])[O-])c(C/N=C2\CO[N-]C2=O)c1O; InChIKey VGKBIEFNMUHLQE-UKTHLTGXSA-K

MetaCyc CPD-24779

Formed in:
- PLP-D-cycloserine aldimine => PLP-D-cycloserine ketimine (rxn57084)
Consumed in:
- H+ + PLP-D-cycloserine ketimine => PLP-D-cycloserine isoxazole (rxn58878)